# Dgkg (diacylglycerol kinase, gamma)

Organism: Rattus norvegicus
Source: PhosphoSitePlus regulatory sites

Modified sites with a known effect (2):
- S776 phosphorylation: MGPPQKSsFFSLRRK | function: enzymatic activity, induced | PMID 16905533
- S779 phosphorylation: PQKSSFFsLRRKSRS | function: enzymatic activity, induced | PMID 16905533

Protein type: EC 2.7.1.107; Kinase, lipid; Lipid Metabolism - glycerolipid; Lipid Metabolism - glycerophospholipid; Motility/polarity/chemotaxis
UniProt: P49620
